atp5if1a (ZFIN:ZDB-GENE-070410-36)
GO-CAM causal activity model. Organism: Danio rerio.

Annotated activities:
- atp5if1a acts causally upstream of or within regulation of neuroinflammatory response [PMID 29867190]
- atp5if1a acts causally upstream of or within visual perception [PMID 29867190]
- atp5if1a acts causally upstream of or within heme biosynthetic process [PMID 23135403]
- atp5if1a acts causally upstream of or within optokinetic behavior [PMID 29867190]